MNXR206719: reaction in the MetaNetX namespace

Reaction: NADH + 3-oxo-5(S),12(R)-dihydroxy-eicosa-8-trans-6,14-cis-trienoyl-CoA + H(+) = 3(S),5(S),12(R)-trihydroxy-eicosa-8-trans-6,14-cis-trienoyl-CoA + NAD(+)
Mass and charge balanced.
Compounds:
- NADH (MNXM10; chebi:57945), C21H27N7O14P2, charge -2, SMILES NC(=O)C1=CN([C@@H]2O[C@H](COP(=O)([O-])OP(=O)([O-])OC[C@H]3O[C@@H](N4C=NC5=C4N=CN=C5N)[C@H](O)[C@@H]3O)[C@@H](O)[C@H]2O)C=CC1
- 3-oxo-5(S),12(R)-dihydroxy-eicosa-8-trans-6,14-cis-trienoyl-CoA (MNXM1560424; vmhM:CE5966), C41H62N7O20P3S, charge -4, SMILES CCCCC/C=C/C[C@@H](O)CC/C=C/C=C/[C@H](O)CC(=O)CC(=O)SCCN=C([O-])CCN=C([O-])[C@@H](O)C(C)(C)COP(=O)(O)OP(=O)(O)OC[C@@H]1O[C@H](N2C=NC3=C(N)N=CN=C32)[C@@H](O)[C@H]1OP(=O)([O-])[O-]
- H(+) (MNXM1; mnx:PROTON), H, charge 1, SMILES [H+]
- 3(S),5(S),12(R)-trihydroxy-eicosa-8-trans-6,14-cis-trienoyl-CoA (MNXM1560428; vmhM:CE5971), C41H64N7O20P3S, charge -4, SMILES CCCCC/C=C/C[C@@H](O)CC/C=C/C=C/[C@H](O)C[C@H](O)CC(=O)SCCN=C([O-])CCN=C([O-])[C@@H](O)C(C)(C)COP(=O)(O)OP(=O)(O)OC[C@@H]1O[C@H](N2C=NC3=C(N)N=CN=C32)[C@@H](O)[C@H]1OP(=O)([O-])[O-]
- NAD(+) (MNXM8; chebi:57540), C21H26N7O14P2, charge -1, SMILES NC(=O)C1=CC=C[N+]([C@@H]2O[C@H](COP(=O)([O-])OP(=O)([O-])OC[C@H]3O[C@@H](N4C=NC5=C4N=CN=C5N)[C@H](O)[C@@H]3O)[C@@H](O)[C@H]2O)=C1

The same reaction in each source database:
- VMH RE3448C: Nicotinamide adenine dinucleotide + 3(S),5(S),12(R)-trihydroxy-eicosa-8-trans-6,14-cis-trienoyl-CoA => h + Nicotinamide adenine dinucleotide - reduced + 3-oxo-5(S),12(R)-dihydroxy-eicosa-8-trans-6,14-cis-trienoyl-CoA
- VMH RE3448M: Nicotinamide adenine dinucleotide + 3(S),5(S),12(R)-trihydroxy-eicosa-8-trans-6,14-cis-trienoyl-CoA => h + Nicotinamide adenine dinucleotide - reduced + 3-oxo-5(S),12(R)-dihydroxy-eicosa-8-trans-6,14-cis-trienoyl-CoA
- VMH RE3448X: Nicotinamide adenine dinucleotide + 3(S),5(S),12(R)-trihydroxy-eicosa-8-trans-6,14-cis-trienoyl-CoA => h + Nicotinamide adenine dinucleotide - reduced + 3-oxo-5(S),12(R)-dihydroxy-eicosa-8-trans-6,14-cis-trienoyl-CoA
